PDGFRB: pathway-derived functional interactions
Reactome functional interaction network. Organism: Homo sapiens.

PDGFRB acts on [activation, catalysis] HRAS, KRAS, NRAS.
PDGFRB acts on [activation, same complex, same reaction, shared input] BLK, FGR, FYN, HCK, LCK, LYN, SRC, YES1.
PDGFRB acts on [activation, same complex, shared input] BCAR1, CRK, NCK1, NCK2, PIK3CA, PIK3R1, STAT1, STAT3, STAT5A, STAT5B.
PDGFRB acts on [activation] ACTR2, ACTR3, AKT1, ARPC1B, ARPC2, ARPC3, ARPC4, ARPC5, DOK1, JAK2, PAG1, PAK1, RAB5A, SPHK1.
PDGFRB acts on [catalysis, same complex, shared input] RASA1, SHC1.
PDGFRB acts on [catalysis] JAK1.
PDGFRB acts on and is acted on by [activation] RAC1.
PDGFRB acts on and is inhibited (-) by [activation, inhibition] SLA.
PDGFRB inhibits (-) [inhibition, same complex, shared input] PDGFA, PDGFB.
PDGFRB is acted on by [activation, same complex, shared input] PTPN11.
PDGFRB is acted on by [activation, same reaction] AFDN.
PDGFRB is acted on by [activation] ABL1, IL1RAP, IL1RL1, IL33, IRAK1, IRAK4, MYD88, PTPN1, PTPN2, PTPRJ, TRAF6.
PDGFRB is acted on by [catalysis] PTPN12.
PDGFRB is acted on by [expression control] ETS1, FLI1, GATA2, HDAC2, HEY1, JUN, JUNB, JUND, MYC, SPI1, TAL1.
PDGFRB is functionally linked, without direction, to [same complex, shared input] CBL, CRKL, DNM2, DOCK4, GAB1, GRB10, GRB2, GRB7, ITGAV, ITGB3, LRP1, NHERF1, NHERF2, PDGFC, PDGFD, PDGFRA, PIK3CB, PIK3R2, PLCG1, PTEN, RAPGEF1, S1PR1, SOS1, STAT6, WASL.
PDGFRB is functionally linked, without direction, to [same reaction] EIF2AK2, GNAI1, GNAI2, GNAI3, GNAO1, GNAZ, MAPK1, MAPK3, NECTIN3, S1PR3.
PDGFRB is functionally linked, without direction, to [shared input] PLAU, PLAUR.